# natriuretic peptide A
KEGG ortholog K12334
Symbol: NPPA

Pathways
* cGMP-PKG signaling pathway (map04022)
* cAMP signaling pathway (map04024)
* HIF-1 signaling pathway (map04066)
* Hormone signaling (map04081)
* Vascular smooth muscle contraction (map04270)
* Thermogenesis (map04714)
* Oxytocin signaling pathway (map04921)
* Regulation of lipolysis in adipocytes (map04923)
* Renin secretion (map04924)
* Aldosterone synthesis and secretion (map04925)
* African trypanosomiasis (map05143)

Diseases
* Atrial fibrillation (H00731)
* Atrial standstill (H02674)

Functional classification
* KEGG Orthology (KO) > Brite Hierarchies > Protein families: signaling and cellular processes > Cytokines and neuropeptides
* Cytokines and neuropeptides > Neuropeptides > Unclassified

Genes in model organisms
* Homo sapiens (human): NPPA
* Mus musculus (house mouse): Nppa
* Rattus norvegicus (rat): Nppa
* Danio rerio (zebrafish): nppa

References
* Oikawa S et al. Cloning and sequence analysis of cDNA encoding a precursor for human atrial natriuretic polypeptide. Nature 309:724-6 (1984) PMID:6203042
* Nishikimi T et al. Current biochemistry, molecular biology, and clinical relevance of natriuretic peptides. J Cardiol 57:131-40 (2011) doi:10.1016/j.jjcc.2011.01.002
